OR2L13 (olfactory receptor, family 2, subfamily L, member 13)
Signalling relations curated in SPIKE. Organism: Homo sapiens.

Member of: Olfactory receptors-F2 (family)